Relations of Homo sapiens PGS1 in Comparative Toxicogenomics Database, through Pathway Commons
Pathway Commons computed the links between genes from records about chemicals. Many just mean that two genes share a chemical or a treatment in the cited papers.

PGS1 is affected by 17beta-estradiol [PMID 22217510]; 2-palmitoylglycerol [PMID 37199045]; Arsenic [PMID 25304211]; CGP 52608 [PMID 28238834]; N(alpha)-methyl-L-tryptophan [PMID 31054353]; Resveratrol [PMID 23557933]; aristolochic acid A [PMID 33212167]; benzo[a]pyrene [PMID 27901495]; bisphenol A [PMID 31601247]; cylindrospermopsin [PMID 24921660]; doxorubicin [PMID 29803840]; norethisterone acetate [PMID 22217510]; quercetin [PMID 21632981].
PGS1 is in a complex with RORA.